# [ribosomal protein bS18]-alanine N-acetyltransferase
EC 2.3.1.266
Class: Transferases > Acyltransferases > Transferring groups other than aminoacyl groups
Systematic name: acetyl-CoA:N-terminal L-alanyl-[bS18 protein of 30S ribosome] N-acetyltransferase
Also called: rimI (gene name)

Reaction
* acetyl-CoA + an N-terminal L-alanyl-[bS18 protein of 30S ribosome] = CoA + an N-terminal N-acetyl-L-alanyl-[bS18 protein of 30S ribosome]

Reactions in KEGG
* Acetyl-CoA + Ribosomal-protein L-alanine <=> CoA + Ribosomal-protein N-acetyl-L-alanine (R04316)

Substrates
* acetyl-CoA; N-terminal L-alanyl-[bS18 protein of 30S ribosome]

Products
* CoA; N-terminal N-acetyl-L-alanyl-[bS18 protein of 30S ribosome]

Comment
* The enzyme, characterized from bacteria, is specific for protein bS18, a component of the 30S ribosomal subunit. cf. EC 2.3.1.267, [ribosomal protein uS5]-alanine N-acetyltransferase.

Orthologs
* [ribosomal protein S18]-alanine N-acetyltransferase / [ribosomal protein L31]-L-lysine N-acetyltransferase (rimI, K03789): E. coli rimI

History
* EC 2.3.1.266 created 1990 as EC 2.3.1.128, part transferred 2018 to EC 2.3.1.266, modified 2023
